Causal activity model. Organism: Saccharomyces cerevisiae S288C.

Other statements:
- PBP4 (located in peroxisome) [PMID 36164978]

Gene products: PBP4

Model: enabled by PBP4 Scer